Pyridoxal 5'-phosphate biosynthesis in Streptococcus pneumoniae (strain ATCC BAA-255 / R6)

Class: Cofactor biosynthesis

Member: Pyridoxal 5'-phosphate synthase subunit PdxS, gene pdxS (spr1322), UniProt Q8DP71, EC 4.3.3.6
  aldehydo-D-ribose 5-phosphate + D-glyceraldehyde 3-phosphate + L-glutamine = pyridoxal 5'-phosphate + L-glutamate + phosphate + 3 H2O + H(+) [RHEA:31507]
  Evidence for the pathway: by sequence model
Member: Pyridoxal 5'-phosphate synthase subunit PdxT, gene pdxT (spr1321), UniProt Q8DP72, EC 4.3.3.6, 3.5.1.2
  aldehydo-D-ribose 5-phosphate + D-glyceraldehyde 3-phosphate + L-glutamine = pyridoxal 5'-phosphate + L-glutamate + phosphate + 3 H2O + H(+) [RHEA:31507]
  L-glutamine + H2O = L-glutamate + NH4(+) [RHEA:15889]
  Evidence for the pathway: by sequence model
